PARP-1 in NFAT signaling pathway
Regulation of Transcription Factor NFAT by ADP-Ribosylation . Opeyemi A. Olabisi, et al. Mol Cell Biol. 2008 May;28(9):2860-2871. PMC2293084, F8

Schematic illustration of PARP-1 in NFAT signaling pathway. At resting state, basal phosphorylation is required to maintain cytosolic localization of NFAT. Upon an increase in intracellular calcium, activated calcineurin dephosphorylates NFAT to promote nuclear translocation. Once in the nucleus, NFAT interacts with NFAT partners to mediate gene transcription. Here, we demonstrate that PARP-1 acts as coregulator of NFAT. Interaction with PARP-1 promotes ADP-ribosylation of NFAT, which increases avidity of NFAT DNA binding, to regulate gene transcription. Transcription termination requires rephosphorylation of NFAT, which is mediated by multiple protein kinases. Similar to phosphorylation, ADP-ribosylation is reversible, and hydrolysis of ADP-ribose is mediated by PARG. Given that cytoplasmic PARG accounts for most of the cellular PARG activity, it is tempting to speculate that compartmentalization of the molecules involved in NFAT phosphorylation (protein kinases and calcineurin phosphatase) and ADP-ribosylation (PARP-1 and PARG) provides fine-tuning of NFAT-mediated gene transcription. SRR, Ser-rich region; boxes A, B, and C, Ser-Pro motifs; 14-3-3, phospho-Ser binding protein; PxIxIT, calcineurin docking site.

Candidate Homo sapiens genes, from OCR of the figure and alias matching: PARG, SRR, NFATC4
